kcnq1.1 (ZFIN:ZDB-GENE-061214-5)
Organism: Danio rerio
Type: Gene Ontology causal activity model

Annotated activities:
- kcnq1.1 acts causally upstream of or within renal filtration [mutant phenotype: PMID 21931561]
- kcnq1.1 acts causally upstream of or within kidney development [mutant phenotype: PMID 21931561]